Pathway: menaquinone biosynthesis
Organism: Staphylococcus epidermidis (strain ATCC 12228 / FDA PCI 1200)

Class: Quinol/quinone metabolism

Member: 1,4-dihydroxy-2-naphthoyl-CoA synthase, gene menB (SE_0746), UniProt Q8CPQ4, EC 4.1.3.36
  2-succinylbenzoyl-CoA + H(+) = 1,4-dihydroxy-2-naphthoyl-CoA + H2O [RHEA:26562]
  Cofactors: hydrogencarbonate
  Function: Converts o-succinylbenzoyl-CoA (OSB-CoA) to 1,4-dihydroxy-2-naphthoyl-CoA (DHNA-CoA).
  Evidence for the pathway: by sequence model
Member: 2-succinyl-5-enolpyruvyl-6-hydroxy-3-cyclohexene-1-carboxylate synthase, gene menD (SE_0744), UniProt Q8CPQ5, EC 2.2.1.9
  isochorismate + 2-oxoglutarate + H(+) = 5-enolpyruvoyl-6-hydroxy-2-succinyl-cyclohex-3-ene-1-carboxylate + CO2 [RHEA:25593]
  Cofactors: Mg(2+), Mn(2+), thiamine diphosphate
  Function: Catalyzes the thiamine diphosphate-dependent decarboxylation of 2-oxoglutarate and the subsequent addition of the resulting succinic semialdehyde-thiamine pyrophosphate anion to isochorismate to yield 2-succinyl-5-enolpyruvyl-6-hydroxy-3-cyclohexene-1-carboxylate (SEPHCHC).
  Evidence for the pathway: by sequence model
Member: 2-succinylbenzoate--CoA ligase, gene menE (SE_1464), UniProt Q8CS21, EC 6.2.1.26
  2-succinylbenzoate + ATP + CoA = 2-succinylbenzoyl-CoA + AMP + diphosphate [RHEA:17009]
  Function: Converts 2-succinylbenzoate (OSB) to 2-succinylbenzoyl-CoA (OSB-CoA).
  Evidence for the pathway: by sequence model

Sub-pathway: menaquinol from 1,4-dihydroxy-2-naphthoate
Step 2 of 2: Demethylmenaquinone methyltransferase, gene menG (SE_1158), UniProt Q8CSH9, EC 2.1.1.163
  a 2-demethylmenaquinol + S-adenosyl-L-methionine = a menaquinol + S-adenosyl-L-homocysteine + H(+) [RHEA:42640]
  Function: Methyltransferase required for the conversion of demethylmenaquinol (DMKH2) to menaquinol (MKH2).
  Evidence for the pathway: by sequence model
